SynGO synapse annotation of Pcdh7
Organism: Rattus norvegicus
Type: Gene Ontology causal activity model
Rationale: Figure 2: PCDH7 was enriched in PSD biochemical fractions prepared from adult mouse brain lysate. Figure 5, S3: "In PCDH7-expressing neurons, SHANK3 had a punctate expression pattern and was highly enriched in those dilatations and strongly co-localized with PCDH7 (Fig. 5D), suggesting that these dilatations might be synapse containing structures. Furthermore, we performed PCDH7 overexpression experiments in dissociated neuronal cultures so that we could stain for endogenous synaptic proteins. Overexpressed PCDH7 was localized to the dendritic dilatations and was partially colocalized with the presynaptic marker synapsin and postsynaptic marker PSD95 (Supplementary Fig. S3A,B).". Experimental description: "Primary neuronal culture As described previously46, embryos from timed pregnant Sprague-Dawley rats were removed at E18 and decapitated into cold HBSS/HEPES buffer. The cortex including hippocampus was dissected and placed into 5 mL of HBSS/HEPES buffer." constructs "Human PCDH7 and PCDH7-GFP were in pRK5 vector; EGFP (GFP), DsRed and rat Pcdh7 were in pCAGGS vector; SHANK3-tdTomato was in pcDNA vector; PCDH7 rat shRNA constructs (both scrambled and targeted) were ordered from Origene." antibody: "PCDH7, Abcam ab139274 clone 2G6, mouse monoclonal mouse antibody used for immunoblot at 1:1,000"
Gene products: Pcdh7

Annotated activities:
1. activity of Pcdh7 [cell fractionation, cell-based assay, confocal microscopy, immunodetection assay, over expression analysis, qualitative western immunoblotting: PMID 32616769]
   occurs in: postsynaptic density (part of hippocampal formation) [PMID 32616769]